A drug

## Properties
  Formula: C18H15ClN2O6S2. Na
  Exact mass: 476.9958
  Mol weight: 477.90

## Efficacy
  Antihypertensive, Endothelin receptor type A antagonist

## Targets
  EDNRA

## Pathways of the targets
  Neuroactive ligand-receptor interaction (hsa04080)
  Vascular smooth muscle contraction (hsa04270)

## Interactions
  Drug interaction

## Class
  Cardiovascular agent
  DG01502  Endothelin receptor antagonist

This drug is Sitaxentan sodium (USAN).
KEGG drug D08517
Also called: Thelin (TN)

## Classification
  Anatomical Therapeutic Chemical (ATC) classification > C CARDIOVASCULAR SYSTEM > C02 ANTIHYPERTENSIVES > C02K OTHER ANTIHYPERTENSIVES > C02KX Antihypertensives for pulmonary arterial hypertension > C02KX03 Sitaxentan
  Drug groups > Cardiovascular agent > DG01502  Endothelin receptor antagonist > DG00267  Sitaxentan
  Target-based classification of drugs > G Protein-coupled receptors > Rhodopsin family > Endothelin > EDNRA

## Comment
  Treatment of congestive heart failure, ischemic deficits in patients with subarachnoid, treatment of hypertension, and treatment of prostate cancer
  ATC code: C02KX03
  Chemical structure group: DG00267

## Cross-references
  CAS: 210421-74-2
  PubChem: 96025202
  LigandBox: D08517
